Organism: Homo sapiens

Regulation collected from pathway and interaction resources:
1. FOXP3 (Forkhead box protein P3) regulates transcription of [this gene product] [HTRIdb; PMID 20554955]

Intercellular roles and location: intracellular

Target: ANKRD36BP1
Identifier: Q96IX9
Protein name: Putative ankyrin repeat domain-containing protein 26-like 1